MNXR99286: Beta oxidation of long chain fatty acid

Reaction: NADH (MNXM10) + acetyl-CoA (MNXM1104266) + FADH2 (MNXM1105762) + C12:2 fatty acyl-coa, derived from C18:3 (MNXM163331) = FAD (MNXM1364149) + C14:2 fatty acyl-coa, derived from C18:3 (MNXM162936) + CoA (MNXM727276) + NAD(+) (MNXM8) + H2O (WATER)
Not balanced or not checked.

The same reaction in each source database:
- BiGG FAOXC142_5Z_8Zm (Beta oxidation of long chain fatty acid): Acetyl-CoA + Flavin adenine dinucleotide reduced + H+ + Nicotinamide adenine dinucleotide - reduced + C12:2 fatty acyl-coa, derived from C18:3 = Coenzyme A + Flavin adenine dinucleotide oxidized + H2O H2O + Nicotinamide adenine dinucleotide + C14:2 fatty acyl-coa, derived from C18:3
